MNXR181259: alcohol dehydrogenase [NAD(P)+]

Reaction: NADH (MNXM10) + (+)-artemisinic aldehyde (MNXM8320) = (5S,9S,10S)-drim-7-en-11-ol (MNXM5139) + NAD(+) (MNXM8)
Not balanced or not checked.
EC numbers: 1.1.1.71 (alcohol dehydrogenase [NAD(P)(+)])

The same reaction in each source database:
- ModelSEED rxn35923 (alcohol dehydrogenase [NAD(P)+]; ALCOHOL-DEHYDROGENASE-NADP+-RXN.c.metaexp.CPD-12875_CPD-7557_NAD_NADH; alcohol dehydrogenase [NAD(P)]; alcohol:NAD(P)+ oxidoreductase; aldehyde reductase (NADPH/NADH); retinal reductase): NAD + Drimenol = NADH + 3 H+ + artemisinic aldehyde
